One subsystem of iYS854, a genome-scale metabolic model of Staphylococcus aureus subsp. aureus USA300_TCH1516: 1 reaction and 1 gene.

1. Flavin reductase (NAD), EC 1.5.1.41, 1.5.1.36
   H+ + NADH + Riboflavin -> NAD+ + Reduced riboflavin  (cytosol)
   Genes: USA300HOU_RS01710

Subsystem: Cofactor and Prosthetic Group Biosynthesis